Complex: Wdr26-Vdac1 complex
Organism: Rattus norvegicus
Source: CORUM 5.0

Subunits:
1. Vdac1
2. Wdr26